MicroRNA-messenger RNA interactions involving JAK-STAT signaling genes in colorectal cancer
MicroRNA-messenger RNA interactions involving JAK-STAT signaling genes in colorectal cancer. Lila E. Mullany, et al. Genes Cancer. 2018 May;9(5-6):232-246. PMC6305104, Figure 2

Figure 2 displays the JAK-STAT signaling KEGG pathway as well as the miRNAs found to be associated significantly with the mRNA. All miRNA-mRNA associations are displayed with a stop (--|), regardless of whether or not a seed match was identified. FC of the miRNA or mRNA is represented in the color of the molecule: green molecules have less expression in carcinoma tissue compared to normal mucosa and red have higher.

Automatic matches of the figure's words to Homo sapiens gene names (unchecked): PTPN2, CISH, BCL2, SOCS2, PIM1, STAM2, MCL1, STAT4, BCL2L1, STAT1, JAK1, PTPN6, CCND1, IRF9, CREBBP, AOX1, FHL1, GFAP, MYC, AKT3, MTOR, MIR640, SOS1, HRAS, RAF1, GRB2, PIK3R3, PIK3R1, PIK3R2, MIR17, MIR195
